GIPR signalling
Organism: Mus musculus
Source: CellChatDB v2

Ligand -> receptor pairs (+ joins subunits):
1. Gcg -> Gipr (secreted signaling; KEGG: mmu04080)
2. Gip -> Gipr (secreted signaling; KEGG: mmu04080)

Ligand-side genes: Gcg (Pro-glucagon); Gip (Gastric inhibitory polypeptide)
Receptor genes: Gipr (Gastric inhibitory polypeptide receptor)